Curated chemical-gene interactions, Comparative Toxicogenomics Database
Organism: Homo sapiens

The compound results in decreased activity of protein:
- CYP2A6, CYP2E1 (PMID 10616189)

Compound: 6-phenylhexyl isothiocyanate (MeSH C073279)
